MNXR112919: dimethylsulfone reductase

Reaction: NADH + H(+) + dimethyl sulfone = dimethyl sulfoxide + NAD(+) + H2O
Mass and charge balanced.
EC numbers: 1.8.1.17 (dimethylsulfone reductase)

The same reaction in each source database:
- KEGG R09498 (dimethylsulfone reductase): Dimethyl sulfoxide + H2O + NAD+ <=> Dimethyl sulfone + NADH + H+
- MetaCyc RXN-9762: dimethyl sulfoxide + H2O + NAD+ <= dimethyl sulfone + NADH + H+
- Rhea 30219: dimethyl sulfoxide + NAD(+) + H2O = dimethyl sulfone + NADH + H(+)
- ModelSEED rxn16340 (dimethylsulfone reductase; R09498): H2O + NAD + DMSO = NADH + H+ + Dimethyl sulfone
- ModelSEED rxn25824 (dimethylsulfone reductase; RXN-9762.e): H2O + NAD + DMSO = NADH + H+ + Dimethyl sulfone
